A KEGG ortholog group

The ortholog described above: antitoxin VapB20
KEGG ortholog K28278
Symbol: vapB20
